Multifunctional roles of glucose metabolism
Brain lactate metabolism: the discoveries and the controversies. Gerald A Dienel. J Cereb Blood Flow Metab. 2012 Jul;32(7):1107-1138. PMC3390802, F1

Multifunctional roles of glucose metabolism. Color coding denotes different functional roles of pathways of glucose metabolism. Glucose (Glc) and lactate (Lac) plus H+ are transported into brain cells from blood or extracellular fluid (ECF) by equilibrative transporters, GLUTs and MCTs (monocarboxylic acid transporters), respectively, whereas oxygen diffuses into brain cells. Energetics (blue) involves ATP production by the glycolytic (glucose to pyruvate; Fru=fructose) and oxidative (pyruvate to CO2 + H2O) pathways. Glycolytic rate is modulated by regulation of hexokinase (HK), phosphofructokinase (PFK), and other enzymes. Glucose is stored as glycogen, mainly in astrocytes. Pyruvate enters the oxidative pathway of the mitochondrial tricarboxylic acid cycle, with formation of 3 CO2 and regeneration of oxaloacetate (OAA). Neurotransmitters and neuromodulators (brown) are synthesized through the glycolytic and oxidative pathways. Other biosynthetic pathways produce amino acids (green) and sugars (not shown) used to synthesize complex carbohydrates for glycoproteins and glycolipids. Net synthesis of a ‘new' four- or five-carbon compound (aspartate, glutamate, glutamine, GABA) requires pyruvate carboxylase (PC), which is only located in astrocytes. CO2 fixation by PC converts pyruvate to OAA. OAA is transaminated to form aspartate or it condenses with acetyl CoA derived from a second pyruvate molecule by the action of pyruvate dehydrogenase (PDH) to form citrate (CIT). Decarboxylation of this ‘new' six-carbon compound forms α-ketoglutarate (αKG) that can be converted to a new molecule of glutamate, glutamine, and GABA. These compounds can also incorporate label from labeled glucose in neurons and astrocytes by means of reversible exchange reactions, but their net synthesis requires the astrocytic PC reaction. Acetylcholine is also derived from glucose through citrate in neurons. Entry of glucose-6-P into the pentose phosphate shunt pathway (purple) results in oxidative decarboxylation of carbon one of glucose and generates NADPH, which is used to detoxify reactive species that can cause oxidative stress. The nonoxidative branch of pentose shunt produces fructose-6-phosphate (Fru-6-P) and triose-P that reenter the glycolytic pathway; nucleotide precursors are also generated by the pentose shunt pathway. NAD+ is required for glycolysis, and it is regenerated from NADH by the malate–aspartate shuttle (MAS) or lactate dehydrogenase (LDH) (purple). The MAS redox shuttle transfers reducing equivalents from the cytosol to the mitochondria and is required to generate pyruvate for oxidation by the tricarboxylic acid cycle; it is also required for oxidative metabolism of lactate. Regeneration of NAD+ by LDH removes pyruvate from the oxidative pathway.
